Aluminum Chloride
organism not stated, Comparative Toxicogenomics Database, MeSH D000077410

Interactions in context:
- INS protein promotes the reaction [Aluminum Chloride results in increased expression of FOS mRNA] (PMID 8131946)
- IGF1 protein promotes the reaction Aluminum Chloride (PMID 7806584)
- Aluminum Chloride results in increased uptake of [TF protein binds to Iron] (PMID 17376497)
